Pathway figure: MiRNA biogenesis and host-targeted actions in parasitic nematodes
Paper: The expanding role of microRNAs in the biology and control of veterinary parasitic nematodes. Vishnu Manikantan, et al. Front Vet Sci. 2025;12(NA). PMC12491983, F1
Automatic matches of the figure's words to Homo sapiens gene names (unchecked): DGCR, DROSHA, DGCR8, PARN, AGO2

Caption: Overview of miRNA biogenesis and host-targeted actions in parasitic nematodes. The diagram illustrates the biogenesis of miRNAs through both canonical and non-canonical pathways. In the canonical pathway, primary miRNAs (pri-miRNAs) are transcribed by RNA polymerase II and processed by the Drosha-DGCR8 complex into precursor miRNAs (pre-miRNAs), which are then exported to the cytoplasm via Exportin-5. Dicer cleaves pre-miRNAs into mature miRNA duplexes, which are incorporated into the RNA-induced silencing complex (RISC) with Argonaute (Ago2). The non-canonical pathways include mirtron-derived miRNAs that bypass Drosha processing and shRNA-derived miRNAs that are processed independently of Dicer. Parasite-derived miRNAs can be released into the extracellular environment via extracellular vesicles or bound to proteins such as Ago2 and high-density lipoproteins (HDL). Upon uptake by the host cell, these miRNAs can modulate host gene expression through sequestration of host miRNA machinery, direct binding to host miRNAs, or targeting host mRNAs. Partial complementarity leads to translation repression, while complete binding results in mRNA degradation, ultimately influencing host immune responses and facilitating parasite survival
